Furaldehyde (part 5 of 9)
Homo sapiens, Comparative Toxicogenomics Database, MeSH D005662

- [Sodium Chloride co-treated with Furaldehyde] results in increased expression of and affects the localization of KRT18 protein (PMID 38598786)
- [pyrogallol 1,3-dimethyl ether co-treated with Furaldehyde] results in increased expression of and affects the localization of KRT19 protein (PMID 38598786)
- [Sodium Chloride co-treated with Furaldehyde] results in increased expression of and affects the localization of KRT19 protein (PMID 38598786)
- [Furaldehyde co-treated with pyrogallol 1,3-dimethyl ether] results in decreased expression of KRT23 protein (PMID 38598786)
- [Sodium Chloride co-treated with Furaldehyde] results in decreased expression of KRT23 protein (PMID 38598786)
- [Sodium Chloride co-treated with Furaldehyde] results in increased expression of and affects the localization of KRT23 protein (PMID 38598786)
- [Furaldehyde co-treated with pyrogallol 1,3-dimethyl ether] results in increased expression of KRT24 protein (PMID 38598786)
- [pyrogallol 1,3-dimethyl ether co-treated with Furaldehyde] results in decreased expression of and affects the localization of KRT24 protein (PMID 38598786)
- [Sodium Chloride co-treated with Furaldehyde] results in decreased expression of KRT24 protein (PMID 38598786)
- [Sodium Chloride co-treated with Furaldehyde] results in increased expression of and affects the localization of KRT24 protein (PMID 38598786)
- [Sodium Chloride co-treated with Furaldehyde] results in increased expression of and affects the localization of KRT28 protein (PMID 38598786)
- [pyrogallol 1,3-dimethyl ether co-treated with Furaldehyde] results in decreased expression of and affects the localization of KRT4 protein (PMID 38598786)
- [Sodium Chloride co-treated with Furaldehyde] results in decreased expression of KRT4 protein (PMID 38598786)
- [Sodium Chloride co-treated with Furaldehyde] results in increased expression of and affects the localization of KRT4 protein (PMID 38598786)
- [pyrogallol 1,3-dimethyl ether co-treated with Furaldehyde] results in decreased expression of and affects the localization of KRT5 protein (PMID 38598786)
- [Sodium Chloride co-treated with Furaldehyde] results in increased expression of and affects the localization of KRT5 protein (PMID 38598786)
- [Sodium Chloride co-treated with Furaldehyde] results in increased expression of and affects the localization of KRT6A protein (PMID 38598786)
- [Sodium Chloride co-treated with Furaldehyde] results in increased expression of and affects the localization of KRT6B protein (PMID 38598786)
- [Furaldehyde co-treated with pyrogallol 1,3-dimethyl ether] results in decreased expression of KRT7 protein (PMID 38598786)
- [Sodium Chloride co-treated with Furaldehyde] results in decreased expression of KRT7 protein (PMID 38598786)
- [Sodium Chloride co-treated with Furaldehyde] results in increased expression of and affects the localization of KRT7 protein (PMID 38598786)
- [Furaldehyde co-treated with pyrogallol 1,3-dimethyl ether] results in increased expression of KRT75 protein (PMID 38598786)
- [pyrogallol 1,3-dimethyl ether co-treated with Furaldehyde] results in decreased expression of and affects the localization of KRT75 protein (PMID 38598786)
- [Sodium Chloride co-treated with Furaldehyde] results in increased expression of and affects the localization of KRT75 protein (PMID 38598786)
- [Sodium Chloride co-treated with Furaldehyde] results in increased expression of and affects the localization of KRT77 protein (PMID 38598786)
- [pyrogallol 1,3-dimethyl ether co-treated with Furaldehyde] results in decreased expression of and affects the localization of KRT78 protein (PMID 38598786)
- [Sodium Chloride co-treated with Furaldehyde] results in decreased expression of KRT78 protein (PMID 38598786)
- [Sodium Chloride co-treated with Furaldehyde] results in increased expression of and affects the localization of KRT78 protein (PMID 38598786)
- [Sodium Chloride co-treated with Furaldehyde] results in decreased expression of KRT8 protein (PMID 38598786)
- [Sodium Chloride co-treated with Furaldehyde] results in increased expression of and affects the localization of KRT8 protein (PMID 38598786)
- [pyrogallol 1,3-dimethyl ether co-treated with Furaldehyde] results in decreased expression of and affects the localization of KRT80 protein (PMID 38598786)
- [Sodium Chloride co-treated with Furaldehyde] results in decreased expression of KRT80 protein (PMID 38598786)
- [Sodium Chloride co-treated with Furaldehyde] results in increased expression of and affects the localization of KRT80 protein (PMID 38598786)
- [pyrogallol 1,3-dimethyl ether co-treated with Furaldehyde] results in increased expression of and affects the localization of KTN1 protein (PMID 38598786)
- [pyrogallol 1,3-dimethyl ether co-treated with Furaldehyde] results in increased expression of and affects the localization of LAD1 protein (PMID 38598786)
- [Sodium Chloride co-treated with Furaldehyde] results in increased expression of and affects the localization of LAD1 protein (PMID 38598786)
- [Sodium Chloride co-treated with Furaldehyde] results in increased expression of LAD1 protein (PMID 38598786)
- [Furaldehyde co-treated with pyrogallol 1,3-dimethyl ether] results in increased expression of LAMA3 protein (PMID 38598786)
- [Sodium Chloride co-treated with Furaldehyde] results in increased expression of LAMA3 protein (PMID 38598786)
- [Furaldehyde co-treated with pyrogallol 1,3-dimethyl ether] results in increased expression of LAMB3 protein (PMID 38598786)
- [Sodium Chloride co-treated with Furaldehyde] results in increased expression of and affects the localization of LAMB3 protein (PMID 38598786)
- [Sodium Chloride co-treated with Furaldehyde] results in increased expression of LAMB3 protein (PMID 38598786)
- [Sodium Chloride co-treated with Furaldehyde] results in increased expression of LAMC2 protein (PMID 38598786)
- [pyrogallol 1,3-dimethyl ether co-treated with Furaldehyde] results in decreased expression of and affects the localization of LAP3 protein (PMID 38598786)
- [Sodium Chloride co-treated with Furaldehyde] results in decreased expression of and affects the localization of LAP3 protein (PMID 38598786)
- [Sodium Chloride co-treated with Furaldehyde] results in increased expression of LAP3 protein (PMID 38598786)
- [Furaldehyde co-treated with pyrogallol 1,3-dimethyl ether] results in decreased expression of LARP1 protein (PMID 38598786)
- [pyrogallol 1,3-dimethyl ether co-treated with Furaldehyde] results in increased expression of and affects the localization of LARP1 protein (PMID 38598786)
- [Sodium Chloride co-treated with Furaldehyde] results in increased expression of and affects the localization of LARP1 protein (PMID 38598786)
- [Sodium Chloride co-treated with Furaldehyde] results in decreased expression of LARS1 protein (PMID 38598786)
- [Sodium Chloride co-treated with Furaldehyde] results in increased expression of and affects the localization of LARS1 protein (PMID 38598786)
- [Sodium Chloride co-treated with Furaldehyde] results in increased expression of LASP1 protein (PMID 38598786)
- [pyrogallol 1,3-dimethyl ether co-treated with Furaldehyde] results in increased expression of and affects the localization of LDHA protein (PMID 38598786)
- [Sodium Chloride co-treated with Furaldehyde] results in increased expression of and affects the localization of LDHA protein (PMID 38598786)
- [Sodium Chloride co-treated with Furaldehyde] results in increased expression of LDHA protein (PMID 38598786)
- [pyrogallol 1,3-dimethyl ether co-treated with Furaldehyde] results in increased expression of and affects the localization of LETM1 protein (PMID 38598786)
- [Sodium Chloride co-treated with Furaldehyde] results in decreased expression of LETM1 protein (PMID 38598786)
- [Sodium Chloride co-treated with Furaldehyde] results in increased expression of and affects the localization of LETM1 protein (PMID 38598786)
- [pyrogallol 1,3-dimethyl ether co-treated with Furaldehyde] results in decreased expression of and affects the localization of LGALS1 protein (PMID 38598786)
- [Sodium Chloride co-treated with Furaldehyde] results in decreased expression of and affects the localization of LGALS1 protein (PMID 38598786)
- [Sodium Chloride co-treated with Furaldehyde] results in decreased expression of and affects the localization of LGALS3 protein (PMID 38598786)
- [Sodium Chloride co-treated with Furaldehyde] results in increased expression of LGALS3BP protein (PMID 38598786)
- [pyrogallol 1,3-dimethyl ether co-treated with Furaldehyde] results in decreased expression of and affects the localization of LGALSL protein (PMID 38598786)
- [Sodium Chloride co-treated with Furaldehyde] results in increased expression of LGALSL protein (PMID 38598786)
- [Furaldehyde co-treated with pyrogallol 1,3-dimethyl ether] results in increased expression of LMAN1 protein (PMID 38598786)
- [Sodium Chloride co-treated with Furaldehyde] results in increased expression of LMAN1 protein (PMID 38598786)
- [pyrogallol 1,3-dimethyl ether co-treated with Furaldehyde] results in increased expression of and affects the localization of LMNA protein (PMID 38598786)
- [Sodium Chloride co-treated with Furaldehyde] results in increased expression of and affects the localization of LMNA protein (PMID 38598786)
- [Sodium Chloride co-treated with Furaldehyde] results in increased expression of LMNA protein (PMID 38598786)
- [Sodium Chloride co-treated with Furaldehyde] results in increased expression of LMNB1 protein (PMID 38598786)
- [pyrogallol 1,3-dimethyl ether co-treated with Furaldehyde] results in increased expression of and affects the localization of LMNB2 protein (PMID 38598786)
- [Sodium Chloride co-treated with Furaldehyde] results in increased expression of LMNB2 protein (PMID 38598786)
- [pyrogallol 1,3-dimethyl ether co-treated with Furaldehyde] results in decreased expression of and affects the localization of LMO7 protein (PMID 38598786)
- [Furaldehyde co-treated with pyrogallol 1,3-dimethyl ether] results in increased expression of LNPEP protein (PMID 38598786)
- [Sodium Chloride co-treated with Furaldehyde] results in decreased expression of and affects the localization of LNPEP protein (PMID 38598786)
- [Sodium Chloride co-treated with Furaldehyde] results in increased expression of LNPEP protein (PMID 38598786)
- [Sodium Chloride co-treated with Furaldehyde] results in decreased expression of and affects the localization of LPP protein (PMID 38598786)
- [pyrogallol 1,3-dimethyl ether co-treated with Furaldehyde] results in increased expression of and affects the localization of LRPPRC protein (PMID 38598786)
- [Sodium Chloride co-treated with Furaldehyde] results in decreased expression of LRPPRC protein (PMID 38598786)
- [Sodium Chloride co-treated with Furaldehyde] results in increased expression of and affects the localization of LRPPRC protein (PMID 38598786)
- [Sodium Chloride co-treated with Furaldehyde] results in decreased expression of and affects the localization of LRRC1 protein (PMID 38598786)
- [Sodium Chloride co-treated with Furaldehyde] results in decreased expression of LRRC47 protein (PMID 38598786)
- [Sodium Chloride co-treated with Furaldehyde] results in decreased expression of and affects the localization of LRRC59 protein (PMID 38598786)
- [Sodium Chloride co-treated with Furaldehyde] results in increased expression of LRRFIP1 protein (PMID 38598786)
- [Sodium Chloride co-treated with Furaldehyde] results in decreased expression of and affects the localization of LSR protein (PMID 38598786)
- [Furaldehyde co-treated with pyrogallol 1,3-dimethyl ether] results in decreased expression of LSS protein (PMID 38598786)
- [pyrogallol 1,3-dimethyl ether co-treated with Furaldehyde] results in increased expression of and affects the localization of LSS protein (PMID 38598786)
- [Sodium Chloride co-treated with Furaldehyde] results in decreased expression of LSS protein (PMID 38598786)
- [Sodium Chloride co-treated with Furaldehyde] results in increased expression of and affects the localization of LSS protein (PMID 38598786)
- [pyrogallol 1,3-dimethyl ether co-treated with Furaldehyde] results in increased expression of and affects the localization of LTA4H protein (PMID 38598786)
- [Sodium Chloride co-treated with Furaldehyde] results in increased expression of and affects the localization of LTA4H protein (PMID 38598786)
- [Sodium Chloride co-treated with Furaldehyde] results in decreased expression of and affects the localization of LUC7L2 protein (PMID 38598786)
- [Sodium Chloride co-treated with Furaldehyde] results in decreased expression of LUZP1 protein (PMID 38598786)
- [Sodium Chloride co-treated with Furaldehyde] results in increased expression of and affects the localization of LUZP1 protein (PMID 38598786)
- [Sodium Chloride co-treated with Furaldehyde] results in decreased expression of and affects the localization of LY6D protein (PMID 38598786)
- [Sodium Chloride co-treated with Furaldehyde] results in increased expression of LY6D protein (PMID 38598786)
- [Furaldehyde co-treated with pyrogallol 1,3-dimethyl ether] results in increased expression of LYPD3 protein (PMID 38598786)
- [Furaldehyde co-treated with pyrogallol 1,3-dimethyl ether] results in decreased expression of MACF1 protein (PMID 38598786)
- [pyrogallol 1,3-dimethyl ether co-treated with Furaldehyde] results in decreased expression of and affects the localization of MACF1 protein (PMID 38598786)
- [Sodium Chloride co-treated with Furaldehyde] results in decreased expression of MACF1 protein (PMID 38598786)
- [pyrogallol 1,3-dimethyl ether co-treated with Furaldehyde] results in increased expression of and affects the localization of MAP4 protein (PMID 38598786)
- [Sodium Chloride co-treated with Furaldehyde] results in increased expression of and affects the localization of MAP4 protein (PMID 38598786)
- [Sodium Chloride co-treated with Furaldehyde] results in increased expression of MAP4 protein (PMID 38598786)
- [Furaldehyde co-treated with pyrogallol 1,3-dimethyl ether] results in decreased expression of MAP7 protein (PMID 38598786)
- [Furaldehyde co-treated with pyrogallol 1,3-dimethyl ether] results in decreased expression of MAP7D1 protein (PMID 38598786)
- [pyrogallol 1,3-dimethyl ether co-treated with Furaldehyde] results in increased expression of and affects the localization of MAP7D1 protein (PMID 38598786)
- [Sodium Chloride co-treated with Furaldehyde] results in decreased expression of MAP7D1 protein (PMID 38598786)
- [Sodium Chloride co-treated with Furaldehyde] results in increased expression of and affects the localization of MAP7D1 protein (PMID 38598786)
- [Sodium Chloride co-treated with Furaldehyde] results in increased expression of and affects the localization of MAPK1 protein (PMID 38598786)
- [Sodium Chloride co-treated with Furaldehyde] results in increased expression of MAPRE1 protein (PMID 38598786)
- [Sodium Chloride co-treated with Furaldehyde] results in increased expression of MARCKS protein (PMID 38598786)
- [pyrogallol 1,3-dimethyl ether co-treated with Furaldehyde] results in decreased expression of and affects the localization of MARK2 protein (PMID 38598786)
- [Sodium Chloride co-treated with Furaldehyde] results in decreased expression of and affects the localization of MARK2 protein (PMID 38598786)
- [Furaldehyde co-treated with pyrogallol 1,3-dimethyl ether] results in decreased expression of MARS1 protein (PMID 38598786)
- [Sodium Chloride co-treated with Furaldehyde] results in decreased expression of MARS1 protein (PMID 38598786)
- [Sodium Chloride co-treated with Furaldehyde] results in increased expression of and affects the localization of MARS1 protein (PMID 38598786)
- [pyrogallol 1,3-dimethyl ether co-treated with Furaldehyde] results in decreased expression of and affects the localization of MAST4 protein (PMID 38598786)
- [pyrogallol 1,3-dimethyl ether co-treated with Furaldehyde] results in increased expression of and affects the localization of MATR3 protein (PMID 38598786)
- [Sodium Chloride co-treated with Furaldehyde] results in decreased expression of MATR3 protein (PMID 38598786)
- [Sodium Chloride co-treated with Furaldehyde] results in increased expression of and affects the localization of MATR3 protein (PMID 38598786)
- [Sodium Chloride co-treated with Furaldehyde] results in increased expression of and affects the localization of MCTS1 protein (PMID 38598786)
- [pyrogallol 1,3-dimethyl ether co-treated with Furaldehyde] results in increased expression of and affects the localization of MDH1 protein (PMID 38598786)
- [Sodium Chloride co-treated with Furaldehyde] results in increased expression of and affects the localization of MDH1 protein (PMID 38598786)
- [Sodium Chloride co-treated with Furaldehyde] results in increased expression of MDH1 protein (PMID 38598786)
- [pyrogallol 1,3-dimethyl ether co-treated with Furaldehyde] results in increased expression of and affects the localization of MDH2 protein (PMID 38598786)
- [Sodium Chloride co-treated with Furaldehyde] results in increased expression of and affects the localization of MDH2 protein (PMID 38598786)
- [pyrogallol 1,3-dimethyl ether co-treated with Furaldehyde] results in increased expression of and affects the localization of ME1 protein (PMID 38598786)
- [Sodium Chloride co-treated with Furaldehyde] results in increased expression of and affects the localization of ME1 protein (PMID 38598786)
- [Sodium Chloride co-treated with Furaldehyde] results in increased expression of ME1 protein (PMID 38598786)
- [Furaldehyde co-treated with pyrogallol 1,3-dimethyl ether] results in increased expression of ME2 protein (PMID 38598786)
- [Sodium Chloride co-treated with Furaldehyde] results in increased expression of and affects the localization of ME2 protein (PMID 38598786)
- [Sodium Chloride co-treated with Furaldehyde] results in increased expression of ME2 protein (PMID 38598786)
- [Sodium Chloride co-treated with Furaldehyde] results in decreased expression of and affects the localization of MEAK7 protein (PMID 38598786)
- [Furaldehyde co-treated with pyrogallol 1,3-dimethyl ether] results in increased expression of MGST1 protein (PMID 38598786)
- [pyrogallol 1,3-dimethyl ether co-treated with Furaldehyde] results in decreased expression of and affects the localization of MPRIP protein (PMID 38598786)
- [Sodium Chloride co-treated with Furaldehyde] results in decreased expression of MPRIP protein (PMID 38598786)
- [pyrogallol 1,3-dimethyl ether co-treated with Furaldehyde] results in decreased expression of and affects the localization of MPST protein (PMID 38598786)
- [Sodium Chloride co-treated with Furaldehyde] results in decreased expression of MPST protein (PMID 38598786)
- [Sodium Chloride co-treated with Furaldehyde] results in increased expression of and affects the localization of MPST protein (PMID 38598786)
- [Sodium Chloride co-treated with Furaldehyde] results in increased expression of and affects the localization of MSLN protein (PMID 38598786)
- [Sodium Chloride co-treated with Furaldehyde] results in increased expression of MSLN protein (PMID 38598786)
- [pyrogallol 1,3-dimethyl ether co-treated with Furaldehyde] results in increased expression of and affects the localization of MSN protein (PMID 38598786)
- [Sodium Chloride co-treated with Furaldehyde] results in increased expression of MSN protein (PMID 38598786)
- [Sodium Chloride co-treated with Furaldehyde] results in increased expression of and affects the localization of MTAP protein (PMID 38598786)
- [Sodium Chloride co-treated with Furaldehyde] results in increased expression of MTAP protein (PMID 38598786)
- [Furaldehyde co-treated with pyrogallol 1,3-dimethyl ether] results in decreased expression of MTHFD1 protein (PMID 38598786)
- [Sodium Chloride co-treated with Furaldehyde] results in decreased expression of MTHFD1 protein (PMID 38598786)
- [Sodium Chloride co-treated with Furaldehyde] results in increased expression of and affects the localization of MTHFD1 protein (PMID 38598786)
- [pyrogallol 1,3-dimethyl ether co-treated with Furaldehyde] results in increased expression of and affects the localization of MVP protein (PMID 38598786)
- [Sodium Chloride co-treated with Furaldehyde] results in increased expression of and affects the localization of MVP protein (PMID 38598786)
- [Furaldehyde co-treated with pyrogallol 1,3-dimethyl ether] results in decreased expression of MX1 protein (PMID 38598786)
- [Sodium Chloride co-treated with Furaldehyde] results in increased expression of and affects the localization of MX1 protein (PMID 38598786)
- [Furaldehyde co-treated with pyrogallol 1,3-dimethyl ether] results in decreased expression of MX2 protein (PMID 38598786)
- [Sodium Chloride co-treated with Furaldehyde] results in increased expression of and affects the localization of MX2 protein (PMID 38598786)
- [pyrogallol 1,3-dimethyl ether co-treated with Furaldehyde] results in increased expression of and affects the localization of MYBBP1A protein (PMID 38598786)
- [Sodium Chloride co-treated with Furaldehyde] results in decreased expression of MYBBP1A protein (PMID 38598786)
- [Sodium Chloride co-treated with Furaldehyde] results in increased expression of and affects the localization of MYBBP1A protein (PMID 38598786)
- [Furaldehyde co-treated with pyrogallol 1,3-dimethyl ether] results in decreased expression of MYH10 protein (PMID 38598786)
- [pyrogallol 1,3-dimethyl ether co-treated with Furaldehyde] results in increased expression of and affects the localization of MYH10 protein (PMID 38598786)
- [Sodium Chloride co-treated with Furaldehyde] results in decreased expression of MYH10 protein (PMID 38598786)
- [Sodium Chloride co-treated with Furaldehyde] results in increased expression of and affects the localization of MYH10 protein (PMID 38598786)
- [Furaldehyde co-treated with pyrogallol 1,3-dimethyl ether] results in decreased expression of MYH9 protein (PMID 38598786)
- [pyrogallol 1,3-dimethyl ether co-treated with Furaldehyde] results in increased expression of and affects the localization of MYH9 protein (PMID 38598786)
- [Sodium Chloride co-treated with Furaldehyde] results in decreased expression of MYH9 protein (PMID 38598786)
- [Sodium Chloride co-treated with Furaldehyde] results in increased expression of and affects the localization of MYH9 protein (PMID 38598786)
- [pyrogallol 1,3-dimethyl ether co-treated with Furaldehyde] results in decreased expression of and affects the localization of MYL6 protein (PMID 38598786)
- [pyrogallol 1,3-dimethyl ether co-treated with Furaldehyde] results in increased expression of and affects the localization of MYO18A protein (PMID 38598786)
- [Furaldehyde co-treated with pyrogallol 1,3-dimethyl ether] results in decreased expression of MYO1B protein (PMID 38598786)
- [Sodium Chloride co-treated with Furaldehyde] results in decreased expression of MYO1B protein (PMID 38598786)
- [Furaldehyde co-treated with pyrogallol 1,3-dimethyl ether] results in decreased expression of MYO1C protein (PMID 38598786)
- [Sodium Chloride co-treated with Furaldehyde] results in decreased expression of MYO1C protein (PMID 38598786)
- [Furaldehyde co-treated with pyrogallol 1,3-dimethyl ether] results in decreased expression of MYO1E protein (PMID 38598786)
- [Sodium Chloride co-treated with Furaldehyde] results in decreased expression of MYO1E protein (PMID 38598786)
- [pyrogallol 1,3-dimethyl ether co-treated with Furaldehyde] results in decreased expression of and affects the localization of MYO5B protein (PMID 38598786)
- [Sodium Chloride co-treated with Furaldehyde] results in decreased expression of and affects the localization of MYO6 protein (PMID 38598786)
- [pyrogallol 1,3-dimethyl ether co-treated with Furaldehyde] results in increased expression of and affects the localization of MYOF protein (PMID 38598786)
- [Sodium Chloride co-treated with Furaldehyde] results in decreased expression of and affects the localization of MYOF protein (PMID 38598786)
- [Sodium Chloride co-treated with Furaldehyde] results in increased expression of MYOF protein (PMID 38598786)
- [Furaldehyde co-treated with pyrogallol 1,3-dimethyl ether] results in decreased expression of NAA15 protein (PMID 38598786)
- [pyrogallol 1,3-dimethyl ether co-treated with Furaldehyde] results in increased expression of and affects the localization of NAA15 protein (PMID 38598786)
- [Sodium Chloride co-treated with Furaldehyde] results in decreased expression of NAA15 protein (PMID 38598786)
- [Sodium Chloride co-treated with Furaldehyde] results in increased expression of and affects the localization of NAA15 protein (PMID 38598786)
- [Sodium Chloride co-treated with Furaldehyde] results in decreased expression of and affects the localization of NACA protein (PMID 38598786)
- [Sodium Chloride co-treated with Furaldehyde] results in increased expression of NACA protein (PMID 38598786)
- [pyrogallol 1,3-dimethyl ether co-treated with Furaldehyde] results in decreased expression of and affects the localization of NAGK protein (PMID 38598786)
- [Sodium Chloride co-treated with Furaldehyde] results in increased expression of and affects the localization of NAGK protein (PMID 38598786)
- [Furaldehyde co-treated with pyrogallol 1,3-dimethyl ether] results in decreased expression of NAMPT protein (PMID 38598786)
- [Sodium Chloride co-treated with Furaldehyde] results in increased expression of and affects the localization of NAMPT protein (PMID 38598786)
- [Sodium Chloride co-treated with Furaldehyde] results in decreased expression of and affects the localization of NAP1L4 protein (PMID 38598786)
- [Sodium Chloride co-treated with Furaldehyde] results in increased expression of and affects the localization of NAPA protein (PMID 38598786)
- [Sodium Chloride co-treated with Furaldehyde] results in decreased expression of NARS1 protein (PMID 38598786)
- [Sodium Chloride co-treated with Furaldehyde] results in increased expression of and affects the localization of NARS1 protein (PMID 38598786)
- [Sodium Chloride co-treated with Furaldehyde] results in increased expression of and affects the localization of NBEAL2 protein (PMID 38598786)
- [Sodium Chloride co-treated with Furaldehyde] results in increased expression of NCCRP1 protein (PMID 38598786)
- [Furaldehyde co-treated with pyrogallol 1,3-dimethyl ether] results in decreased expression of NCKAP1 protein (PMID 38598786)
- [Sodium Chloride co-treated with Furaldehyde] results in decreased expression of NCKAP1 protein (PMID 38598786)
- [Sodium Chloride co-treated with Furaldehyde] results in increased expression of and affects the localization of NCKAP1 protein (PMID 38598786)
- [pyrogallol 1,3-dimethyl ether co-treated with Furaldehyde] results in increased expression of and affects the localization of NCL protein (PMID 38598786)
- [Sodium Chloride co-treated with Furaldehyde] results in increased expression of and affects the localization of NCL protein (PMID 38598786)
- [Sodium Chloride co-treated with Furaldehyde] results in increased expression of NCL protein (PMID 38598786)
- [Sodium Chloride co-treated with Furaldehyde] results in decreased expression of and affects the localization of NDRG1 protein (PMID 38598786)
- [Sodium Chloride co-treated with Furaldehyde] results in increased expression of and affects the localization of NDUFS1 protein (PMID 38598786)
